C1c-C6a:*-*:C1d+O1a+O1a-C1d+O6a+O6a
KEGG reaction class RC01735 (atom-type changes at the reaction centre, the different atoms and the matched atoms)

Substrate-product pairs:
- Chloral hydrate / Trichloroacetate

Reactions:
- Chloral hydrate + NAD+ <=> Trichloroacetate + NADH + H+ (R07104)

Pathways:
- Metabolism of xenobiotics by cytochrome P450 (rn00980)

Orthologs:
- aldehyde dehydrogenase (NAD(P)+) [EC:1.2.1.5] (K00129)
